ARF5 (ADP-ribosylation factor 5)
Signalling relations curated in SPIKE. Organism: Homo sapiens.

- Member of: ARF (family)
- Interacts with: ARFIP2 (IP) [PMID 16189514]; PIP5K1A (IP) [PMID 16189514]; RBM10 (IP) [PMID 16713569]